Candidate Mus musculus genes, from OCR of the figure and alias matching: H20, Stat3, Crp, Ace2

Caption: Proposed mechanism for COVID-19 infection in severe cases, leading to multiple organ failure. SARS-CoV-2 enters the bloodstream after binding with ACE2 receptor present on an endothelial cell of a blood vessel. The virus causes endothelial dysfunction, which results in vasoconstriction and induces ischaemia, the first step in IR injury, presented as number 1. Oxygen supply to an organ is restricted, which causes anaerobic respiration. This involves conversion of pyruvate into lactate by LDH. This results in low ATP levels and reduced pH levels, which cause Na+/K+–ATPase pumps and Ca2+–ATPase pumps to fail. Consequently, sodium ions, calcium ions and water molecules are retained within the tissue, which leads to swelling. In response to ischaemia, reperfusion occurs, which is indicated as number 2, the second step of IR injury. In this process, excessive ROS are generated. A cytokine storm is initiated, which includes proinflammatory cytokines like IL-6. The JAK–STAT pathway is involved in the cytokine storm because STAT3 increases the levels of IL-6 and vice versa. IL-6 also signals the release of CRP to the site of inflammation. CRP binds with FcγRI on antibody IgG for opsonisation. Monocytes present in the bloodstream enter the injured tissue as macrophages to start the process of phagocytosis. However, due to oxidative stress, the macrophages are unable to perform their function properly. The great intensity of inflammation results in systemic changes. Ca2+, calcium; CRP, C reactive protein; FcγRI, Fc gamma receptor I; IL, interleukin; IR, ischaemia–reperfusion; JAK–STAT, Janus kinase–signal transducer and activator of transcription; LDH, lactate dehydrogenase; Na+/K+, sodium/potassium; RBC, red blood cell; ROS, reactive oxygen species.
Paper: High level of lactate dehydrogenase and ischaemia–reperfusion injury regulate the multiple organ dysfunction in patients with COVID-19. Aleena Ashraf, et al. Postgrad Med J. 2022 Mar :postgradmedj-2022-141573. PMC8960467, F2
Pathway figure: High level of lactate dehydrogenase and ischaemia–reperfusion injury regulate the multiple organ dysfunction in patients with COVID-19
